Activation of the Unfolded Protein Response Bypasses Trastuzumab-mediated Inhibition of the PI-3K Pathway
Activation of the Unfolded Protein Response Bypasses Trastuzumab-mediated Inhibition of the PI-3K Pathway. Sreekanth Kumandan, et al. Cancer Lett. ;329(2):236-242. PMC4091625, F6

(A) HER2 homodimerization in unstressed cancer cells inhibits PTEN and activates PI3K/AKT signaling, which in turn leads to the activation of NF-kB, which drives the upregulation of LCN2. (B) Trastuzumab disables HER2 homodimerization inhibiting PI3K docking and derepressing PTEN. The net effect of trastuzumab inhibition is to stop tumor cell growth. (C) Upon induction of the UPR several events occur: (1) the reactivation of the PI3K/AKT axis; (2) the inhibition of PTEN; and (3) the activation of NF-κB. Cumulatively, these three events result in LCN2 upregulation, and reactivation of tumor cell growth despite continuous HER2 inhibition. Notably, UPR-activated NF-κB can also independently contribute to AKT phosphorylation, hence further contributing to LCN2 expression.

Candidate Homo sapiens genes, from OCR of the figure and alias matching: PTEN, AKT2, ERBB2, AKT1, AKT3
